PPEF2
Organism: Homo sapiens
Identifier: O14830
Protein name: Serine/threonine-protein phosphatase with EF-hands 2

Regulation collected from pathway and interaction resources:
1. Binding partners, no direction known: CALM1 [HPRD, Lit-BM-17, SPIKE; PMID 12051765]; CALM2 [HPRD, Lit-BM-17; PMID 12051765]; CALM3 [HINT, HPRD, Lit-BM-17; PMID 12051765, 27880917]

Intercellular roles and location: intracellular